Retinoid isomerohydrolase (gene RPE65, UniProt Q9TVB8, HMDBP13939); also called All-trans-retinyl-palmitate hydrolase, Lutein isomerase, Meso-zeaxanthin isomerase, Retinal pigment epithelium-specific 65 kDa protein, Retinol isomerase

Organism: Canis lupus familiaris
EC: 3.1.1.64, 5.3.3.22
Specific function: Critical isomerohydrolase in the retinoid cycle involved in regeneration of 11-cis-retinal, the chromophore of rod and cone opsins. Catalyzes the cleavage and isomerization of all-trans-retinyl fatty acid esters to 11-cis-retinol which is further oxidized by 11-cis retinol dehydrogenase to 11-cis-retinal for use as visual chromophore. Essential for the production of 11-cis retinal for both rod and cone photoreceptors. Also capable of catalyzing the isomerization of lutein to meso-zeaxanthin an eye-specific carotenoid. The soluble form binds vitamin A (all-trans-retinol), making it available for LRAT processing to all-trans-retinyl ester. The membrane form, palmitoylated by LRAT, binds all-trans-retinyl esters, making them available for IMH (isomerohydrolase) processing to all-cis-retinol. The soluble form is regenerated by transferring its palmitoyl groups onto 11-cis-retinol, a reaction catalyzed by LRAT.
Domains: RPE65 (PF03055)

Reactions
An all-trans-retinyl ester + Water = 11-cis-Retinol + a fatty acid (experimental data)
Retinyl ester + Water = 11-cis-Retinol + Fatty acid (experimental data; R08388)

Pathways
Retinol metabolism (map00830)

Gene Ontology
Biological process: zeaxanthin biosynthetic process; response to stimulus; visual perception; retinoid metabolic process
Cellular component: membrane; endoplasmic reticulum membrane; plasma membrane
Molecular function: metal ion binding; retinal isomerase activity; cardiolipin binding; phosphatidylserine binding; all-trans-retinyl-palmitate hydrolase, 11-cis retinol forming activity; all-trans-retinyl-ester hydrolase, 11-cis retinol forming activity; isomerase activity; oxidoreductase activity, acting on single donors with incorporation of molecular oxygen, incorporation of two atoms of oxygen; phosphatidylcholine binding

References
PMID 9808841, PMID 10191083, PMID 16150724, PMID 30628748